NARP syndrome
KEGG disease H01363
Also called: Neuropathy ataxia and retinis pigmentosa
Category: Inherited metabolic disorder, Mitochondrial disease

Neuropathy ataxia and retinis pigmentosa (NARP syndrome) is a mitochondrial disorder characterized by retinal, central and peripheral neurodegeneration. Point mutations of the mitochondrial DNA ATPase 6 gene cause this disease.

[Genes]
MT-ATP6 (ATP synthase F0 subunit 6)

[Pathways]
Oxidative phosphorylation (hsa00190)

[Parent group]
ATP synthase deficiency
Mitochondrial disease

[Classification]
Human diseases in ICD-11 classification > 08 Diseases of the nervous system > Diseases of neuromuscular junction or muscle > Primary disorders of muscles > 8C73  Mitochondrial myopathies

[Cross-references]
ICD-11: 8C73.1
MeSH: C537396
OMIM: 551500

[References]
Gelfand JM et al. Heterogeneous patterns of tissue injury in NARP syndrome. J Neurol 258:440-8 (2011) doi:10.1007/s00415-010-5775-1
